Glycogen biosynthesis in Pelodictyon phaeoclathratiforme (strain DSM 5477 / BU-1)

Class: Glycan biosynthesis

Member: Glycogen synthase, gene glgA (Ppha_0330), UniProt B4SC83, EC 2.4.1.21
  [(1->4)-alpha-D-glucosyl](n) + ADP-alpha-D-glucose = [(1->4)-alpha-D-glucosyl](n+1) + ADP + H(+) [RHEA:18189]
  Evidence for the pathway: by sequence model
